Organism: Desulfitobacterium hafniense (strain DSM 10664 / DCB-2)

Sub-pathway: L-tryptophan from chorismate
Step 2 of 5: Anthranilate phosphoribosyltransferase, gene trpD (Dhaf_4372), UniProt B8FVH5, EC 2.4.2.18
  N-(5-phospho-beta-D-ribosyl)anthranilate + diphosphate = 5-phospho-alpha-D-ribose 1-diphosphate + anthranilate [RHEA:11768]
  Cofactors: Mg(2+)
  Evidence for the pathway: by sequence model
Step 3 of 5: N-(5'-phosphoribosyl)anthranilate isomerase, gene trpF (Dhaf_4371), UniProt B8FVH4, EC 5.3.1.24
  N-(5-phospho-beta-D-ribosyl)anthranilate = 1-(2-carboxyphenylamino)-1-deoxy-D-ribulose 5-phosphate [RHEA:21540]
  Evidence for the pathway: by sequence model

Pathway: L-tryptophan biosynthesis (amino-acid biosynthesis) in Desulfitobacterium hafniense (strain DSM 10664 / DCB-2).
